LysR family transcriptional regulator, regulator for bpeEF and oprC
KEGG ortholog K18900
Symbol: bpeT

## Modules
* Multidrug resistance, efflux pump BpeEF-OprC (M00698)

## Functional classification
* KEGG Orthology (KO) > Brite Hierarchies > Protein families: genetic information processing > Transcription factors
* KEGG Orthology (KO) > Brite Hierarchies > Protein families: signaling and cellular processes > Antimicrobial resistance genes
* Transcription factors > Prokaryotic type > Helix-turn-helix > LysR family
* Antimicrobial resistance genes > Gene sets > Multipdrug resistance modules > Multidrug resistance, efflux pump BpeEF-OprC

## Genes in model organisms
* Pseudomonas aeruginosa PAO1: PA2056

## Cross-references
* COG: COG0583

## References
* Kumar A et al. Method for regulated expression of single-copy efflux pump genes in a surrogate Pseudomonas aeruginosa strain: identification of the BpeEF-OprC chloramphenicol and trimethoprim efflux pump of Burkholderia pseudomallei 1026b. Antimicrob Agents Chemother 50:3460-3 (2006) PMID:17005832
